EC 6.3.2.2: glutamate-cysteine ligase (BRENDA) (part 4 of 12)
Reaction: ATP + L-glutamate + L-cysteine = ADP + phosphate + gamma-L-glutamyl-L-cysteine
Substrates and products in Rattus norvegicus: ATP + beta-methyl-DL-glutamate + L-alpha-aminobutyrate => ADP + phosphate + beta-methyl-DL-glutamyl-L-alpha-aminobutyrate [Griffith 1999]; ATP + D-Glu + L-alpha-aminobutyrate => ADP + phosphate + gamma-D-Glu-L-alpha-aminobutyrate [Griffith 1999]; ATP + DL-alpha-aminomethylglutarate + L-alpha-aminobutyrate => ADP + phosphate + DL-alpha-aminomethylglutaryl-L-alpha-aminobutyrate [Griffith 1999]; ATP + DL-alpha-aminomethylsuccinate + L-alpha-aminobutyrate => ADP + phosphate + DL-alpha-aminomethylsuccinyl-L-alpha-aminobutyrate [Griffith 1999]; ATP + DL-beta-aminoadipate + L-alpha-aminobutyrate => ADP + phosphate + DL-beta-aminoadipyl-L-alpha-aminobutyrate [Griffith 1999]; ATP + L-Glu => ADP + phosphate + 5-oxoproline [Griffith 1999]; ATP + L-Glu + beta-chloro-L-alanine => ADP + phosphate + gamma-L-Glu-beta-chloro-L-alanine [Griffith 1999]; ATP + L-Glu + DL-allylglycine => ADP + phosphate + gamma-L-Glu-DL-allylglycine [Griffith 1999]; ATP + L-Glu + DL-beta-amino-iso-butyrate => ADP + phosphate + gamma-L-Glu-DL-beta-amino-iso-butyrate [Griffith 1999]; ATP + L-Glu + Gly => ADP + phosphate + gamma-L-Glu-Gly [Griffith 1999]; ATP + L-Glu + L-alanine => ADP + phosphate + gamma-L-Glu-L-alanine [Griffith 1999]; ATP + L-Glu + L-alpha-aminobutyrate => ADP + phosphate + gamma-L-Glu-L-alpha-aminobutyrate [Griffith 1999]; ATP + L-Glu + L-alpha-aminoheptanoate => ADP + phosphate + gamma-L-Glu-L-alpha-aminoheptanoate [Griffith 1999]; ATP + L-Glu + L-Cys => ADP + phosphate + gamma-L-Glu-L-Cys [Griffith 1999, Wild 2000]; ATP + L-Glu + L-homocysteine => ADP + phosphate + gamma-L-Glu-L-homocysteine [Griffith 1999]; ATP + L-Glu + L-homoserine => ADP + phosphate + gamma-L-Glu-L-homoserine [Griffith 1999]; ATP + L-Glu + L-norleucine => ADP + phosphate + gamma-L-Glu-L-norleucine [Griffith 1999]; ATP + L-Glu + L-norvaline => ADP + phosphate + gamma-L-Glu-L-norvaline [Griffith 1999]; ATP + L-Glu + L-serine => ADP + phosphate + gamma-L-Glu-L-serine [Griffith 1999]; ATP + L-Glu + L-threonine => ADP + phosphate + gamma-L-Glu-L-threonine [Griffith 1999]; ATP + L-Glu + S-methyl-L-cysteine => ADP + phosphate + gamma-L-Glu-S-methyl-L-cysteine [Griffith 1999]; ATP + N-methyl-L-glutamate + L-alpha-aminobutyrate => ADP + phosphate + N-methyl-L-glutamyl-L-alpha-aminobutyrate [Griffith 1999]; ATP + threo-beta-hydroxy-DL-glutamate + L-alpha-aminobutyrate => ADP + phosphate + threo-beta-hydroxy-DL-glutamyl-L-alpha-aminobutyrate [Griffith 1999]; ATP + threo-gamma-hydroxy-L-glutamate + L-alpha-aminobutyrate => ADP + phosphate + threo-gamma-hydroxy-L-glutamyl-L-alpha-aminobutyrate [Griffith 1999]
Substrates and products in Rattus norvegicus: the enzyme forms gamma-glutamyl-Tris in Tris buffers, substrate specificity, the L-glutamate analogues L-alpha-aminoadipate, L-asparate, glutarate, gamma-aminobutyrate, and gamma-methyl-DL-glutamate are poor substrates, beta-alanine, RS-beta-amino-n-butyrate, and RS-alpha-ethyl-beta-alanine are no substrates [Griffith 1999]; ATP + D-Glu + L-2-aminobutyrate -> ADP + phosphate + gamma-D-Glu-L-alpha-aminobutyrate [Chik 2005]; ATP + L-glutamate + L-cysteine -> ADP + phosphate + gamma-L-glutamyl-L-cysteine [Chik 2005, Hansen 2004, Wu 2008, Pereda 2008]; ATP + L-glutamate + L-cysteine -> ADP + phosphate + gamma-L-glutamyl-L-cysteine (thyroid hormone promotes glutathione synthesis in astrocytes by upregulation of glutamate cysteine ligase through differential stimulation of its catalytic and modulator subunit mRNAs) [Dasgupta 2007]; ATP + L-glutamate + L-cysteine -> ADP + phosphate + gamma-L-glutamyl-L-cysteine (GCL-mediated phosphorylation of L-glutamate creating the activated enzyme-bound gamma-glutamylphosphate intermediate) [Franklin 2008]; purified rat kidney GCL holoenzyme is capable of undergoing autophosphorylation, the phosphorylation is specific for the GCLC subunit, no phosphorylation of the GCLM subunit [Franklin 2008]; ATP + L-glutamate + L-cysteine -> ADP + phosphate + gamma-L-glutamyl-L-cysteine (assay at pH 8) [Kaufmann 2008]
Cofactors in Rattus norvegicus: ATP (the gamma-phosphate is located close to the glutamate binding site by the glycine-rich P-loop, built by the motif M(A/G)FGMGXXCLQ, to facilitate the formation of the enzyme-bound reaction intermediate gamma-glutamyl-phosphate) [Griffith 1999]; ATP [Gegg 2002, Huber 2002, Huang 2000, Wild 2000, Yang 2002, Shukla 2000, Wu 2008, Kaufmann 2008, Sikalidis 2014]; ATP (required) [Franklin 2008]
Metals and ions in Rattus norvegicus: Mg2+ (required, bound to the kidney enzyme, involved in enzyme phosphorylation, can be substituted by Mn2+ by 25%) [Griffith 1999]; Mg2+ (required, bound to the kidney enzyme, involved in enzyme phosphorylation, can be substituted by Mn2+ by only 25%) [Griffith 1999]; Mn2+ (bound to the kidney enzyme, can substitute for Mg2+ by 25%) [Griffith 1999]; Mn2+ (bound to the kidney enzyme, can substitute for Mg2+ by only 25%) [Griffith 1999]; Mg2+ [Wu 2008, Kaufmann 2008]; Mg2+ (required) [Franklin 2008]
Activators (+) in Rattus norvegicus: Gly (stimulates) [Davis 1973]; cafestol (coffee component, induction of the enzyme in vivo, especially in the liver up to 2.4fold, increase in expression of both enzyme subunits) [Huber 2002]; kahweol (coffee component, induction of the enzyme in vivo, especially in the liver up to 2.4fold, increase in expression of both enzyme subunits) [Huber 2002]; buthionine sulfoximine (induction of enzyme expression) [Huang 2000]; diethyl maleate (induction of enzyme expression) [Huang 2000]; ethanol (feeding in vivo increases the enzyme expression, treatment of hepatocytes induces the expression of only the heavy enzyme subunit) [Huang 2000]; hydrocortisone (treatment of hepatocytes induces the expression of only the heavy enzyme subunit) [Huang 2000]; Insulin (treatment of hepatocytes induces the expression of only the heavy enzyme subunit) [Huang 2000]; two-thirds partial hepatectomy increases the enzyme expression [Huang 2000]; tert-butylhydroquinone (induction of enzyme expression) [Huang 2000]; Thioacetamide (induction of enzyme expression) [Huang 2000]; 2,3-dimethoxy-1,4-naphthoquinone (induces expression of heavy and light subunit) [Wild 2000]; AP-1 (transcription factor induces enzyme expression) [Wild 2000]; buthionine sulfoximine (induces expression of heavy and light subunit) [Wild 2000]; methylmercuric hydroxide (induces expression of heavy subunit) [Wild 2000]; effect of miscellaneous treatments on enzyme mRNA expression, overview [Wild 2000]; nitric oxide (induces expression of heavy and light subunit via direct exposure or interleukin-1 induced) [Wild 2000]; tert-butyl hydroquinone (induces expression of heavy and light subunit) [Wild 2000]; activator protein 1 (i.e. AP-1, is required for basal expression of the enzyme) [Yang 2002]; tert-butylhydroquinone (i.e. TBH, exerts a dose- and time-dependent increase in the mRNA level and promotor activity of the 2 genes encoding the enzyme subunits) [Yang 2002]; cadmium aerosols (2.4 mg Cd/m3, enhance in the lung the expression of the enzyme's heavy, catalytic subunit gamma-GCS-HS by 4.5fold after 15 min, 8fold after 6 h, increase in enzyme activity and GSH production rate) [Shukla 2000]; L-cysteine (varying glutamic acid concentrations from 5 to 80 mM do not affect GCL activities markedly, whereas cysteine concentrations from 2.5 to 40 mM influence GCL activities substantially in a tissue-dependent manner, about 20 mM L-Cys is optimal in the different tissue, overview. Low doses activate high doses inhibits the enzyme) [Wu 2008]
Activators (+) in Rattus norvegicus: GCLC expression is 3fold up-regulated 1 h after induction of edematous pancreatitis [Pereda 2008]; subunit GCLM increases the Vmax and Kcat of subunit GCLC, and decreases the Km for glutamate and ATP [Franklin 2008]; L-glutamine (enhanced enzyme activity in jejunal mucosa) [Kaufmann 2008]
Inhibitors (-) in Rattus norvegicus: 4-Methylene glutamate [Huang 1988]; buthionine sulfoximine [Huang 1988, Seelig 1985b]; cystamine [Huang 1988, Chang 1994]; glutathione (feed-back inhibition) [Huang 1988]; S-sulfocysteine [Huang 1988]; S-sulfohomocysteine [Huang 1988]; DL-2-Amino-4-phosphonobutanoate [Moore 1987, Sekura 1977]; L-Homocysteate [Moore 1987]; L-Homocysteine sulfinate [Moore 1987]; S-sulfocysteine (D-enantiomer and L-enantiomer, ATP is not required for inactivation, noncovalent binding of close to 1 mol of inactivator per mol of enzyme, competitive with respect to L-Glu, complete protection with L-gamma-glutamyl-L-2-aminobutanoate, L-Glu + ATP, and ADP) [Moore 1987]; S-sulfohomocysteine (D-enantiomer and L-enantiomer, ATP is not required for inactivation, noncovalent binding of close to 1 mol of inactivator per mol of enzyme, mixed-type inhibition) [Moore 1987]; beta-Methylglutamate [Seelig 1985b, Sekura 1977]; cystamine (completely reversible by DTT) [Seelig 1985b]; D-3-amino-1-chloro-2-pentanone (highly potent irreversible inactivator) [Seelig 1985b]; D-Glu [Seelig 1985b, Sekura 1977]; gamma-Methylglutamate [Seelig 1985b, Sekura 1977]; glutathione [Seelig 1985b, Chang 1994]; L-2-Amino-4-oxo-5-chloropentanoate (inactivation requires very low concentration, 0.003-0.006 mM, of Mg2+ or certain other divalent cations, L-Glu, but not D-Glu protects competitively against inactivation, protection is increased in the presence of ATP or ADP) [Seelig 1985b]; L-3-Amino-1-chloro-2-pentanone (highly potent irreversible inactivator) [Seelig 1985b]; methionine sulfoximine [Seelig 1985b, Griffith 1979a, Sekura 1977]; Prothionine sulfoximine [Seelig 1985b, Griffith 1979a]; glutathione (whole enzyme and large subunit inhibited) [Seelig 1984a]; cystamine (7.5 mM MgCl2 + 7.5 mM L-Glu protect) [Seelig 1984b]; cystamine (L-Glu protects, ATP enhances rate of inactivation) [Seelig 1984c]; Monodansylcystamine [Seelig 1984c]; N-[2(2-Aminoethyl)-dithioethyl]4-azido-2-nitrobenzeneamine [Seelig 1984c]; S-(S-Methyl)cysteamine [Seelig 1984c]; Selenocystamine [Seelig 1984c]; buthionine sulfoximine (inhibition is about 20times more effectively than with prothionine sulfoximine, and at least 100times more effective than methionine sulfoximine) [Griffith 1979a]; methionine sulfoximine (and analogs, no effect on glutamine synthetase) [Griffith 1979b]; Prothionine sulfoximine (i.e. S-n-propyl homocysteine sulfoximine; no effect on glutamine synthetase) [Griffith 1979b]; alpha-Methyl-DL-glutamate [Sekura 1977]
Inhibitors (-) in Rattus norvegicus: cis-1-Amino-1,3-dicarboxycyclohexane [Sekura 1977]; DL-alpha-Aminomethylglutarate [Sekura 1977]; DL-Aminoadipate (weak) [Sekura 1977]; L-2-aminohexanedioate (i.e. L-alpha-aminoadipate) [Sekura 1977]; N-Methyl-L-glutamate [Sekura 1977]; threo-beta-Hydroxy-DL-glutamate [Sekura 1977]; threo-gamma-Hydroxy-L-glutamate [Sekura 1977]; trans-1-Amino-1,3-dicarboxycyclohexane [Sekura 1977]; iodoacetamide [Orlowski 1971, Griffith 1999]; NEM [Orlowski 1971]; PCMB [Orlowski 1971]; methionine sulfoximine (of the 4 stereoisomers only L-methionine-S-sulfoximine inhibits) [Richman 1973]; glutathione (inhibited by both GSSG and GSH) [Davis 1973]; K+ [Davis 1973]; NAD+ [Davis 1973]; NADH [Davis 1973]; NADP+ [Davis 1973]; NADPH [Davis 1973]; gamma-Methylglutamate (D-isomer inhibits, L-isomer not, competitively towards Glu, inactivation is dependent upon the presence of Mg2+ or Mn2+, Glu protects against inactivation) [Simondsen 1986]; Trinitrobenzene sulfonate (addition of 10 mM Mg2+ results in a 16fold increase of inactivation rate, Lys-38 in the heavy subunit is significantly modified in presence of Mg2+) [Chang 1996]; gamma-Glu-2-aminobutanoyl-Gly (i.e. ophthalmic acid, inhibits only slightly, but inhibits much more after treatment of the holoenzyme with DTT, the recombinant and isolated heavy subunit enzyme is substantially inhibited without DTT) [Huang 1993b]; 4-methylene-L-glutamate (weak, competitive) [Griffith 1999]; 5-Chloro-4-oxo-L-norvaline (irreversible, binding is reduced by L-glutamate, increased by L-alpha-aminobutyrate, and is completely dependent on divalent cations) [Griffith 1999]; buthionine sulfone [Griffith 1999]; Chloroacetone [Griffith 1999]; cysteamine (rapid inactivation, reversible by thiols) [Griffith 1999]; D-3-amino-1-chloro-2-pentanone [Griffith 1999]; gamma-methylene-D-glutamate [Griffith 1999]; GSH (feedback inhibition, competitive to L-Glu) [Griffith 1999]; L-buthionine sulfone (competitive, reversible) [Griffith 1999]; L-buthionine-R-sulfoximine (mechanism-based, competitive, reversible) [Griffith 1999]; L-buthionine-S-sulfoximine (mechanism-based, ATP-dependent, nearly irreversible inhibition in presence of Mg2+ and ATP, if ATP and Mg2+ are remove the activity is restored) [Griffith 1999]; methionine sulfoximine (competitive and reversible) [Griffith 1999]; inhibition mechanisms, no inhibition by L-homocysteine sulfonate [Griffith 1999]; ophthalmic acid [Griffith 1999]; S-butyl-DL-homocysteine-SR-sulfoximine [Griffith 1999]
Inhibitors (-) in Rattus norvegicus: S-nitroso-L-cysteine (inactivation, prevented by pretreatment with ATP and L-SR-buthionine sulfoximine in absence of Mg2+) [Griffith 1999]; S-nitroso-L-cysteinylglycine (inactivation, prevented by pretreatment with ATP and L-SR-buthionine sulfoximine in absence of Mg2+) [Griffith 1999]; S-sulfo-homocysteine [Griffith 1999]; S-sulfo-L-cysteine [Griffith 1999]; Trinitrobenzene sulfonate (inactivates the enzyme) [Griffith 1999]; GSH [Gegg 2002]; L-buthionine-S-sulfoximine (specific inhibitor) [Gegg 2002]; ciprofibrate (inhibits expression of heavy subunit) [Wild 2000]; diquat (inhibits expression of heavy subunit) [Wild 2000]; GSH (feedback inhibition, acts on the heavy catalytic subunit) [Wild 2000]; L-methionine (inhibits expression of heavy subunit) [Wild 2000]; lipopolysaccharides (inhibits expression of heavy subunit) [Wild 2000]; protein-supplemented diet inhibits expression of heavy subunit [Wild 2000]; L-buthionine-SR-sulfoximine (specific) [Shukla 2000]; L-cysteine (varying glutamic acid concentrations from 5 to 80 mM do not affect GCL activities markedly, whereas cysteine concentrations from 2.5 to 40 mM influence GCL activities substantially in a tissue-dependent manner, about 20 mM L-Cys is optimal in the different tissue, overview. Low doses activate high doses inhibits the enzyme) [Wu 2008]; buthionine sulfoximine (GCL mediates the phosphorylation of buthionine sulfoximine, which is required for its tight and irreversible binding to the active site of GCL) [Franklin 2008]; glutathione (feedback inhibition, subunit GCLM increases the Ki for GSH-mediated feedback inhibition of GCL, competitive to glutamate) [Franklin 2008]; oxidative stress dramatically affects GCL holoenzyme formation and activity [Franklin 2008]; L-glutamine (inhibition of enzyme activity in tumor tissue) [Kaufmann 2008]; 7,12-dimethylbenz[a]anthracene does not affect GCS enzyme activity in gut tissue [Kaufmann 2008]; L-buthionine-(S,R)-sulfoximine (cotreatment with L-buthionine-(S,R)-sulfoximine, 1-methyl-4-phenylpyridinium and fibroblast growth factor 9 inhibits increased neuron viability compared to the group treated with 1-methyl-4-phenylpyridinium and fibroblast growth factor 9, to levels comparable to those of the 1-methyl-4-phenylpyridinium-treated group) [Huang 2010]
Ki in Rattus norvegicus: the Ki for GSH is tissue-dependent [Griffith 1999]; 0.06 mM for buthionine sulfone [Griffith 1999]; 0.15 mM for L-buthionine-R-sulfoximine [Griffith 1999]; 1.8 mM for GSH (heavy subunit) [Griffith 1999]; 1.8 mM for GSH (heavy subunit, the Ki for GSH is tissue-dependent) [Griffith 1999]; 2.3 mM for GSH [Griffith 1999]; 2.3 mM for GSH (the Ki for GSH is tissue-dependent) [Griffith 1999]; 2.5 mM for 4-methylene-L-glutamate [Griffith 1999]; 2.7 mM for S-sulfo-homocysteine [Griffith 1999]; 7.75 mM for 5-Chloro-4-oxo-L-norvaline [Griffith 1999]; 8.2 mM for GSH (holoenzyme) [Griffith 1999, Wild 2000]; 12.5 mM for ophthalmic acid (noncompetitive) [Griffith 1999]; 0.1 mM for L-buthionine-S-sulfoximine (about, pH 8.2, 37°C) [Gegg 2002]; 8.2 mM for GSH (pH 8.2, 37°C) [Gegg 2002]; 1.8 mM for GSH (catalytic subunit) [Wild 2000]
KM in Rattus norvegicus: 0.2 mM for L-Cys [Huang 1988]; 1 mM for L-2-aminobutanoate [Huang 1988, Seelig 1985b]; 1.3 mM for L-2-aminobutanoate [Huang 1988, Orlowski 1971]; 1.4 mM for L-2-aminobutanoate [Huang 1988]; 0.3 mM for L-Cys [Moore 1987, Seelig 1985b]; 1.6 mM for L-Glu [Moore 1987, Seelig 1985b, Orlowski 1971]; 0.2 mM for L-Cys (ATP, holoenzyme and recombinant heavy subunit) [Seelig 1985b, Orlowski 1971]; 0.35 mM for ATP [Seelig 1984b]; 1.2 mM for L-Glu [Seelig 1984b]; 1.5 mM for L-2-aminobutanoate [Seelig 1984b]; 1.4 mM for L-2-aminobutanoate (L-Glu, kidney enzyme) [Chang 1994]; 1.5 mM for L-2-aminobutanoate (2-aminobutanoate, kidney enzyme) [Chang 1994]; 1.5 mM for L-2-aminobutanoate (L-Glu, liver enzyme) [Chang 1994]; 2.9 mM for 2-aminobutyrate (liver enzyme) [Chang 1994]; 0.2 mM for L-Cys (L-Cys) [Huang 1993b]; 0.8 mM for L-2-aminobutanoate (recombinant heavy subunit) [Huang 1993b]; 1.2 mM for L-Glu (L-2-aminobutanoate) [Huang 1993b]; 1.4 mM for L-2-aminobutanoate (L-Glu, holoenzyme) [Huang 1993b]; 18.2 mM for L-Glu (recombinant heavy subunit) [Huang 1993b]; kinetics, kinetic mechanism [Griffith 1999]; 0.2 mM for ATP (holoenzyme) [Griffith 1999]; 0.2 mM for L-cysteine (heavy subunit and holoenzyme) [Griffith 1999]; 1 mM for L-alpha-aminobutyrate [Griffith 1999]; 1.4 mM for L-glutamate (holoenzyme) [Griffith 1999, Wild 2000]; 18.2 mM for L-glutamate (heavy subunit) [Griffith 1999]; 18.2 mM for L-glutamate (catalytic subunit) [Wild 2000]; 0.8 mM for L-2-aminobutyrate (37°C) [Chik 2005]; 2.3 mM for L-glutamate (37°C) [Chik 2005]; 0.3 mM for cysteine (enzyme from embryo homogenate and from visceral yolk sac homogenate) [Hansen 2004]; 0.75 mM for glutamate (enzyme from embryo homogenate) [Hansen 2004]; 1.38 mM for glutamate (enzyme from visceral yolk sac homogenate) [Hansen 2004]
Specific activity in Rattus norvegicus: 24.3 µmol/min/mg [Seelig 1984b]; 9 µmol/min/mg [Orlowski 1971]; 14.5 µmol/min/mg (liver enzyme) [Chang 1994]; 19.2 µmol/min/mg (kidney enzyme) [Chang 1994]; 25 µmol/min/mg (purified enzyme) [Griffith 1999]; 0.0097 µmol/min/mg (partially purified enzyme from astrocytes) [Gegg 2002]; 0.0027 µmol/min/mg (lung extract exposed to air) [Shukla 2000]; 0.0041 µmol/min/mg (lung extract exposed to cadmium aerosol with 3.3 mg Cd/m3) [Shukla 2000]; 0.0048 µmol/min/mg (lung extract exposed to cadmium aerosol with 4.2 mg Cd/m3) [Shukla 2000]; kinetic measurement, based on an HPLCESI-MS technique: L-2-aminobutyrate is used instead of cysteine as triggering substrate with saturating concentrations of glutamate and ATP, and the gamma-glutamylaminobutyrate formed is measured at m /z = 233 at regular time intervals. The reaction rate is maximum because ATP is held constant by enzymatic recycling of ADP by pyruvate kinase and phosphoenolpyruvate [Chik 2005]; 0.13 microg phosphate/mg protein, measured in tumor tissue after treatment with dietary glutamine [Kaufmann 2008]; 0.2 microg phosphate/mg protein, measured in tumor tissue [Kaufmann 2008]; about 0.35 mmicrog phosphate/mg protein, measured in jejunal mucosa in normal rats and DMBA-treated rats with and without tumors [Kaufmann 2008]; about 0.43 microg phosphate/mg protein, measured in jejunal mucosa after treatment with dietary glutamine in normal rats and in DMBA-treated rats with and without tumor [Kaufmann 2008]
Function in Rattus norvegicus: metabolism (the regulation of GCL, especially the catalytic subunit, with stress may be compromised in aging muscles. In aging muscles with 14 days of hind-limb unloading, failure to maintain the accelerated GCL catalytic subunit production and GCL activity, are associated with the GSH depletion) [Chen 2010]; physiological function (knockdown of gamma-glutamylcysteine synthetase heavy chain subunit by an adenovirus vector with short hairpin RNA against GCSh. Three days infection of GCSh-shRNA and CYP3A4 simultaneously with H4IIE cells decreases the intracellular GSH level by 50-60% without affecting the expression level of CYP3A4. Using this cell-based system sensitive to the cytotoxicity of reactive metabolites, drugs known for their hepatotoxicity are evaluated. Troglitazone, flutamide, and acetaminophen cause significant decreases of cell viability in CYP3A4/GCSh-shRNA group compared to the other groups such as GFP, CYP3A4, GFP/GCSh-shRNA, indicating that reactive metabolites produced by CYP3A4 and subsequently conjugated by GSH are involved in the cytotoxicity) [Hosomi 2010]; physiological function (fibroblast growth factor 9 upregulates gamma-GCS and HO-1 expression to protect cortical and dopaminergic neurons from 1-methyl-4-phenylpyridinium-induced oxidative insult. Inhibition of gamma-GCS or HO-1 prevents the inhibitory effect of fibroblast growth factor 9 on 1-methyl-4-phenylpyridinium-induced H2O2 production and death in mesencephalic dopaminergic and cortical neurons. In the absence of 1-methyl-4-phenylpyridinium, the fibroblast growth factor 9-induced H2O2 reduction is blocked by HO-1 inhibitors, but not by gamma-GCS inhibitors) [Huang 2010]; physiological function (expression of both glutamate-cysteine ligase catalytic and modifier subunit is mediated by the GCN2/ATF4 stress response pathway. Regulation of modifier subunit GCLM expression may be mediated by changes in the abundance of mRNA stabilizing or destabilizing proteins. Upregulation of GCLM levels in response to low cysteine levels may serve to protect the cell in the face of a future stress requiring GSH as an antioxidant or conjugating/detoxifying agent) [Sikalidis 2014]; physiological function (GSH is an essential thiol antioxidant produced in the cytosol of all cells and plays a key role in protecting against oxidative stress by neutralising free radicals and reactive oxygen species (ROS). The decline in GSH has been associated with changes in the expression and activity of the rate-limiting enzyme glutamate cysteine ligase (GCL), which produces the intermediate dipeptide gamma-glutamylcysteine. The molecular mechanisms that affect these age-related changes and the complexity of GCL regulation are analyzed. Impairment of the transcriptional activity of Nrf2 contributes to GCL dysregulation in aged rats) [Ferguson 2016]
Expression in Rattus norvegicus: up-regulated (in interscapular brown adipose tissue, nitric oxide induces in vivo glutathione synthesis through activation of glutamate-cysteine ligase mRNA and protein expression. This effect appears to be mediated by nuclear factor kappaB activation) [Petrovic 2009]; up-regulated (red ginseng extract upregulates catalytic subunit of GCL and heme oxydase-1. Heme oxidase-1 and GCL catalytic subunit induction via Nrf2 activation may contribute to cytoprotection exerted by red ginseng extract against PCB126-induced oxidative stress) [Park 2010b]; up-regulated (fibroblast growth factor 9 treatment alone induces a decrease in hydrogen peroxide level, an increase in glutathione content, and an upregulation of gamma-glutamylcysteine synthetase and heme oxygenase 1 expression in primary cortical neurons but not in astrocytes. Simultaneous treatmentwith fibroblast growth factor 9 and 1-methyl-4-phenylpyridinium prevents 1-methyl-4-phenylpyridinium-induced neuron death and H2O2 overproduction but does not affect the fibroblast growth factor 9-increased gamma-GCS and HO-1 protein expression) [Huang 2010]; down-regulated (actinomycin D and cycloheximide suppress enzyme expression) [Sikalidis 2014]; up-regulated (both the glutamate-cysteine ligase catalytic (GCLC) and modifier (GCLM) subunit mRNA levels are upregulated in response to a lack of cysteine or other essential amino acids, independent of GSH levels. In liver of rats fed sulfur amino acid-deficient diets, induction of ATF4 and phosphorylation of eIF2alpha are associated with higher levels of GCLC and GCLM mRNA) [Sikalidis 2014]
Localisation in Rattus norvegicus: cytosol (exclusively) [Griffith 1999]; cytosol [Franklin 2008, Ferguson 2016]; membrane [Franklin 2008]; mitochondrion [Franklin 2008]; while GCLC and GCLM are generally considered to be cytosolic proteins there is evidence that they may exhibit altered subcellular localization in certain circumstances [Franklin 2008]
Source tissue in Rattus norvegicus: kidney [Huang 1988, Moore 1987, Seelig 1985b, Seelig 1984a, Seelig 1984c, Griffith 1979a, Griffith 1979b, Orlowski 1971, Richman 1973, Yip 1976, Simondsen 1986, Chang 1996, Chang 1994, Huang 1993a, Huang 1993b, Griffith 1999, Huber 2002, Shukla 2000, Wu 2008, Franklin 2008]; erythrocyte [Seelig 1985a, Seelig 1984b, Griffith 1999]; liver [Sekura 1977, Davis 1973, Chang 1994, Griffith 1999, Huber 2002, Lee 2006, Wu 2008, Franklin 2008, Sikalidis 2014]; brain [Griffith 1999, Wu 2008]; astrocyte (primary cell culture) [Gegg 2002]; cell culture (astrocyte, primary) [Gegg 2002]; colon [Huber 2002]; lung [Huber 2002, Shukla 2000]; hepatocyte (primary cell culture) [Huang 2000]; alveolus (corners of, highest enzyme content) [Shukla 2000]; epithelium (alveolar, higher content compared to the lung parenchyma) [Shukla 2000]; pulmonary distribution [Shukla 2000]; parenchyma (lower content compared to the alveolar epithelium) [Shukla 2000]; ovary [Tsai-Turton 2005]; fibroblast [Chik 2005]; embryo (basal expression of glutamate-cysteine ligase catalytic subunit and regulatory subunit is 59fold and 25fold higher in visceral yolk sac, respectively, compared to the embryo) [Hansen 2004]; yolk sac (visceral) [Hansen 2004]; astrocyte [Dasgupta 2007]; telencephalon [Dasgupta 2007]; heart [Wu 2008]; pancreas [Pereda 2008]; pancreatic acinar cell [Pereda 2008]; hepatocyte [Franklin 2008]; breast cancer cell [Kaufmann 2008]; jejunal mucosa [Kaufmann 2008]; jejunum (mucosa) [Kaufmann 2008]; brown adipose tissue (interscapular brown adipose tissue) [Petrovic 2009]; soleus [Chen 2010]; PC-12 cell [Park 2010b]; astrocyte (primary astrocyte) [Huang 2010]; neuron (primary cortical neuron) [Huang 2010]
Post-translational modification in Rattus norvegicus: phosphoprotein (the heavy, catalytic subunit can be phosphorylated by dibutyrl cAMP in hepatocytes, and by protein kinase C, protein kinase A, and Ca2+/calmodulin-dpendent kinas II on serine and threonine residues in presence of Mg2+, regulatory role of dephosphorylation/phosphorylation in vivo) [Griffith 1999]; lipoprotein (myristoylation is responsible for regulation of GCL subunit subcellular localization to membranes and mitochondria, overview) [Franklin 2008]; post-translational modifications of GCLC, e.g. phosphorylation, myristoylation, caspase-mediated cleavage, have modest effects on GCL activity [Franklin 2008]; phosphoprotein (phosphorylation plays an important role in regulating GCL activity in vivo, phosphorylation of GCLC occurs on serine and threonine residues in vitro and the phosphorylation sites are likely identical for all three kinases protein kinase C, PKC, cAMP-dependent protein kinase, PKA, or Ca2+-calmodulin-dependent protein kinase II, CMKII) [Franklin 2008]; proteolytic modification (caspase-mediated cleavage of GCLC, overview) [Franklin 2008]
Variants in Rattus norvegicus: K38A (mutant enzyme Lys38Arg: small changes in the catalytic properties, mutant enzyme K38N and K38E show marked decrease in enzymatic activity and about 2fold increase in Km for Glu) [Chang 1996]; H150A (site-directed mutagenesis, inactive mutant) [Griffith 1999]; K38N (site-directed mutagenesis, 50% reduced activity and 2 to 3fold increased Km for L-Glu compared to the wild-type) [Griffith 1999]; K38Q (site-directed mutagenesis, 50% reduced activity and 2 to 3fold increased Km for L-Glu compared to the wild-type) [Griffith 1999]; K38R (site-directed mutagenesis, slightly decreased activity) [Griffith 1999]

References:
[Huang 1988] Huang, C.S.; Moore, W.R.; Meister, A. On the active site thiol of gamma-glutamylcysteine synthetase: relationship to catalysis, inhibition, and regulation (1988), Proc. Natl. Acad. Sci. USA, 85, 2464-2468.
[Moore 1987] Moore, W.; Wiener, H.L.; Meister, A. Inactivation of gamma-glutamylcysteine synthetase, but not of glutamine synthetase, by S-sulfocysteine and S-sulfohomocysteine (1987), J. Biol. Chem., 262, 16771-16777.
[Seelig 1985a] Seelig, G.F.; Meister.A. gamma-Glutamylcysteine synthetase from erythrocytes (1985), Methods Enzymol., 113, 390-392.
[Seelig 1985b] Seelig, G.F.; Meister, A. Glutathione biosynthesis: gamma-Glutamylcysteine synthetase from rat kidney (1985), Methods Enzymol., 113, 379-390.
[Seelig 1984a] Seelig, G.F.; Simondsen, R.P.; Meister, A. Reversible dissociation of gamma-glutamylcysteine synthetase into two subunits (1984), J. Biol. Chem., 259, 9345-9347.
[Seelig 1984b] Seelig, G.F.; Meister, A. gamma-Glutamylcysteine synthetase from erythrocytes (1984), Anal. Biochem., 141, 510-514.
[Seelig 1984c] Seelig, G.F.; Meister, A. gamma-Glutamylcysteine synthetase. Interaction of an essential sulfhydryl group (1984), J. Biol. Chem., 259, 3534-3538.
[Griffith 1979a] Griffith, O.W.; Meister, A. Potent and specific inhibition of glutathione synthesis by buthionine sulfoximine (S-n-butyl homocysteine sulfoximine) (1979), J. Biol. Chem., 254, 7558-7560.
[Griffith 1979b] Griffith, O.W.; Anderson, M.E.; Meister, A. Inhibition of glutathione biosynthesis by prothionine sulfoximine (S-n-propyl homocysteine sulfoximine), a selective inhibitor of gamma-glutamylcysteine synthetase (1979), J. Biol. Chem., 254, 1205-1210.
[Sekura 1977] Sekura, R.; Meister, A. gamma-Glutamylcysteine synthetase. Further purification, half of the sites" reactivity, subunits, and specificity (1977), J. Biol. Chem., 252, 2599-2605.
[Orlowski 1971] Orlowski, M.; Meister, A. gamma-Glutamylcysteine synthetase (rat kidney) (1971), Methods Enzymol., 17B, 495-500.
[Richman 1973] Richman, P.G.; Orlowski, M.; Meister, A. Inhibition of gamma-glutamylcysteine synthetase by L-methionine-S-sulfoximine (1973), J. Biol. Chem., 248, 6684-6690.
[Davis 1973] Davis, J.S.; Balinsky, J.B.; Harington, J.S.; Shepherd, J.B. Assay, purification, properties and mechanism of action of gamma-glutamylcysteine synthetase from the liver of the rat and Xenopus laevis (1973), Biochem. J., 133, 667-678.
[Yip 1976] Yip, B.; Rudolph, F.B. The kinetic mechanism of rat kidney gamma-glutamylcysteine synthetase (1976), J. Biol. Chem., 251, 3563-3568.
[Simondsen 1986] Simondsen, R.P.; Meister, A. Interaction of the D-isomer of gamma-methylene glutamate with an active site thiol of gamma-glutamylcysteine synthetase (1986), J. Biol. Chem., 261, 17134-17137.
[Chang 1996] Chang, L. The functional involvement of Lys-38 in the heavy subunit of rat kidney gamma-glutamylcysteine synthetase: chemical modification and mutagenesis studies (1996), J. Protein Chem., 15, 321-326.
[Chang 1994] Chang, L.; Chang, C. Biochemical regulation of the activity of gamma-glutamylcysteine synthetase from rat liver and kidney by glutathione (1994), Biochem. Mol. Biol. Int., 32, 697-703.
[Huang 1993a] Huang, C.S.; Anderson, M.E.; Meister, A. Amino acid sequence and function of the light subunit of rat kidney gamma-glutamylcysteine synthetase (1993), J. Biol. Chem., 268, 20578-20583.
[Huang 1993b] Huang, C.S.; Chang, L.S.; Anderson, M.E.; Meister, A. Catalytic and regulatory properties of the heavy subunit of rat kidney gamma-glutamylcysteine synthetase (1993), J. Biol. Chem., 268, 19675-19680.
[Griffith 1999] Griffith, O.W.; Mulcahy, R.T. The enzymes of glutathione synthesis: gamma-glutamylcysteine synthetase (1999), Adv. Enzymol. Relat. Areas Mol. Biol., 73, 209-267.
[Gegg 2002] Gegg, M.E.; Clark, J.B.; Heales, S.J.R. Determination of glutamate-cysteine ligase (gamma-glutamylcysteine synthetase) activity by high-performance liquid chromatography and electrochemical detection (2002), Anal. Biochem., 304, 26-32.
[Huber 2002] Huber, W.W.; Scharf, G.; Rossmanith, W.; Prustomersky, S.; Grasl-Kraupp, B.; Peter, B.; Turesky, R.J.; Schulte-Hermann, R. The coffee components kahweol and cafestol induce g-glutamylcysteine synthetase, the rate limiting enzyme of chemoprotective glutathione synthesis, in several organs of the rat (2002), Arch. Toxicol., 75, 685-694.
[Huang 2000] Huang, Z.A.; Yang, H.; Chen, C.; Zeng, Z.; Lu, S.C. Inducers of gamma-glutamylcysteine synthetase and their effects on glutathione synthetase expression (2000), Biochim. Biophys. Acta, 1493, 48-55.
[Wild 2000] Wild, A.C.; Mulcahy, R.T. Regulation of gamma-glutamylcysteine synthetase subunit gene expression: insights into transcriptional control of antioxidant defenses (2000), Free Radic. Res., 32, 281-301.
[Yang 2002] Yang, H.; Zeng, Y.; Lee, T.D.; Yang, Y.; Ou, X.; Chen, L.; Haque, M.; Rippe, R.; Lu, S.C. Role of AP-1 in the coordinate induction of rat glutamate-cysteine ligase and glutathione synthetase by tert-butylhydroquinone (2002), J. Biol. Chem., 277, 35232-35239.
[Shukla 2000] Shukla, G.S.; Chiu, J.; Hart, B.A. Enhanced expression of pulmonary gamma-glutamylcysteine synthetase heavy subunit in rats exposed to cadmium aerosols (2000), Toxicol. Appl. Pharmacol., 163, 249-259.
[Tsai-Turton 2005] Tsai-Turton, M.; Luderer, U. Gonadotropin regulation of glutamate cysteine ligase catalytic and modifier subunit expression in rat ovary is subunit and follicle stage specific (2005), Am. J. Physiol., 289, E391-402.
[Lee 2006] Lee, J.I.; Kang, J.; Stipanuk, M.H. Differential regulation of glutamate-cysteine ligase subunit expression and increased holoenzyme formation in response to cysteine deprivation (2006), Biochem. J., 393, 181-190.
[Chik 2005] Chik, K.; Flourie, F.; Arab, K.; Steghens, J.P. Kinetic measurement by LC/MS of gamma-glutamylcysteine ligase activity (2005), J. Chromatogr. B, 827, 32-38.
[Hansen 2004] Hansen, J.M.; Lee, E.; Harris, C. Spatial activities and induction of glutamate-cysteine ligase (GCL) in the postimplantation rat embryo and visceral yolk sac (2004), Toxicol. Sci., 81, 371-378.
[Dasgupta 2007] Dasgupta, A.; Das, S.; Sarkar, P.K. Thyroid hormone promotes glutathione synthesis in astrocytes by up regulation of glutamate cysteine ligase through differential stimulation of its catalytic and modulator subunit mRNAs (2007), Free Radic. Biol. Med., 42, 617-626.
[Wu 2008] Wu, H.; White, C.C.; Isanhart, J.P.; McBride, T.J.; Kavanagh, T.J.; Hooper, M.J. Optimization and application of glutamate cysteine ligase measurement in wildlife species (2008), Ecotoxicol. Environ. Saf., 72, 572-578.
[Pereda 2008] Pereda, J.; Escobar, J.; Sandoval, J.; Rodriguez, J.L.; Sabater, L.; Pallardo, F.V.; Torres, L.; Franco, L.; Vina, J.; Lopez-Rodas, G.; Sastre, J. Glutamate cysteine ligase up-regulation fails in necrotizing pancreatitis (2008), Free Radic. Biol. Med., 44, 1599-1609.
[Franklin 2008] Franklin, C.C.; Backos, D.S.; Mohar, I.; White, C.C.; Forman, H.J.; Kavanagh, T.J. Structure, function, and post-translational regulation of the catalytic and modifier subunits of glutamate cysteine ligase (2008), Mol. Aspects Med., 30, 86-98.
[Kaufmann 2008] Kaufmann, Y.; Todorova, V.K.; Luo, S.; Klimberg, V.S. Glutamine affects glutathione recycling enzymes in a DMBA-induced breast cancer model (2008), Nutr. Cancer, 60, 518-525.
[Petrovic 2009] Petrovic, V.; Buzadzic, B.; Korac, A.; Vasilijevic, A.; Jankovic, A.; Korac, B. L-Arginine supplementation induces glutathione synthesis in interscapular brown adipose tissue through activation of glutamate-cysteine ligase expression: The role of nitric oxide (2009), Chem. Biol. Interact., 182, 204-212.
[Chen 2010] Chen, C.N.; Brown-Borg, H.M.; Rakoczy, S.G.; Ferrington, D.A.; Thompson, L.V. Aging impairs the expression of the catalytic subunit of glutamate cysteine ligase in soleus muscle under stress (2010), J. Gerontol. A Biol. Sci. Med. Sci., 65, 129-137.
[Hosomi 2010] Hosomi, H.; Akai, S.; Minami, K.; Yoshikawa, Y.; Fukami, T.; Nakajima, M.; Yokoi, T. An in vitro drug-induced hepatotoxicity screening system using CYP3A4-expressing and gamma-glutamylcysteine synthetase knockdown cells (2010), Toxicol. In Vitro, 24, 1032-1038.
[Park 2010b] Park, S.H.; Jang, J.H.; Chen, C.Y.; Na, H.K.; Surh, Y.J. A formulated red ginseng extract rescues PC12 cells from PCB-induced oxidative cell death through Nrf2-mediated upregulation of heme oxygenase-1 and glutamate cysteine ligase (2010), Toxicology, 278, 131-139.
[Huang 2010] Huang, J.Y.; Chuang, J.I. Fibroblast growth factor 9 upregulates heme oxygenase-1 and gamma-glutamylcysteine synthetase expression to protect neurons from 1-methyl-4-phenylpyridinium toxicity (2010), Free Radic. Biol. Med., 49, 1099-1108.
[Sikalidis 2014] Sikalidis, A.K.; Mazor, K.M.; Lee, J.I.; Roman, H.B.; Hirschberger, L.L.; Stipanuk, M.H. Upregulation of capacity for glutathione synthesis in response to amino acid deprivation: regulation of glutamate-cysteine ligase subunits (2014), Amino Acids, 46, 1285-1296.
[Ferguson 2016] Ferguson, G.; Bridge, W. Glutamate cysteine ligase and the age-related decline in cellular glutathione the therapeutic potential of gamma-glutamylcysteine (2016), Arch. Biochem. Biophys., 593, 12-23 .